RHEA:35783: 2'-deamino-2'-hydroxyneamine 1-alpha-D-kanosaminyltransferase

Enzyme classification: EC 2.4.1.301, 2'-deamino-2'-hydroxyneamine 1-alpha-D-kanosaminyltransferase
Equation: neamine + UDP-alpha-D-kanosamine = kanamycin B + UDP + H(+)
Left side:
- neamine [neamine(4+)]: CHEBI:65076; formula C12H30N4O6, charge 4; SMILES [NH3+]C[C@H]1O[C@H](O[C@H]2[C@H](O)[C@@H](O)[C@H]([NH3+])C[C@@H]2[NH3+])[C@H]([NH3+])[C@@H](O)[C@@H]1O
- UDP-alpha-D-kanosamine [UDP-α-D-kanosamine(1−)]: CHEBI:71964; formula C15H24N3O16P2, charge -1; SMILES [NH3+][C@@H]1[C@@H](O)[C@@H](OP(=O)([O-])OP(=O)([O-])OC[C@H]2O[C@@H](n3ccc(=O)[nH]c3=O)[C@H](O)[C@@H]2O)O[C@H](CO)[C@H]1O
Right side:
- kanamycin B [kanamycin B(5+)]: CHEBI:58549; formula C18H42N5O10, charge 5; SMILES [NH3+]C[C@H]1O[C@H](O[C@H]2[C@H](O)[C@@H](O[C@H]3O[C@H](CO)[C@@H](O)[C@H]([NH3+])[C@H]3O)[C@H]([NH3+])C[C@@H]2[NH3+])[C@H]([NH3+])[C@@H](O)[C@@H]1O
- UDP [UDP(3−)]: CHEBI:58223; formula C9H11N2O12P2, charge -3; SMILES O=c1ccn([C@@H]2O[C@H](COP(=O)([O-])OP(=O)([O-])[O-])[C@@H](O)[C@H]2O)c(=O)[nH]1
- H(+) [hydron]: CHEBI:15378; formula H, charge 1; SMILES [H+]
Reaction SMILES (left to right): [NH3+]C[C@H]1O[C@H](O[C@H]2[C@H](O)[C@@H](O)[C@H]([NH3+])C[C@@H]2[NH3+])[C@H]([NH3+])[C@@H](O)[C@@H]1O.[NH3+][C@@H]1[C@@H](O)[C@@H](OP(=O)([O-])OP(=O)([O-])OC[C@H]2O[C@@H](N3C=CC(=O)NC3=O)[C@H](O)[C@@H]2O)O[C@H](CO)[C@H]1O>>[NH3+]C[C@H]1O[C@H](O[C@H]2[C@H](O)[C@@H](O[C@H]3O[C@H](CO)[C@@H](O)[C@H]([NH3+])[C@H]3O)[C@H]([NH3+])C[C@@H]2[NH3+])[C@H]([NH3+])[C@@H](O)[C@@H]1O.O=C1C=CN([C@@H]2O[C@H](COP(=O)([O-])OP(=O)([O-])[O-])[C@@H](O)[C@H]2O)C(=O)N1.[H+]
Status: approved, chemically balanced.
Cross-references: MetaCyc RXN-13147; KEGG R10425

Enzymes curated in Swiss-Prot (1 proteins, 1 organisms):
- Streptomyces kanamyceticus: kanE, Alpha-D-kanosaminyltransferase (Q65CC7; experimental; PMID:21983602)

Literature: PMID:19911031, PMID:22374809, PMID:21983602
